Ortholog: 25S rRNA (uracil2843-N3)-methyltransferase
KEGG ortholog K19308
Symbol: BMT6
EC: 2.1.1.312

Genes in model organisms:
Saccharomyces cerevisiae (budding yeast): BMT6
